MNXR109117: R04789

Reaction: H(+) + cholest-5-ene + O2 + NADPH = NADP(+) + 5,6beta-epoxy-5beta-cholestane + H2O
Mass and charge balanced.
Compounds:
- H(+) (MNXM1; mnx:PROTON), H, charge 1, SMILES [H+]
- cholest-5-ene (MNXM6210; chebi:28810), C27H46, charge 0, SMILES CC(C)CCC[C@@H](C)[C@H]1CC[C@H]2[C@@H]3CC=C4CCCC[C@]4(C)[C@H]3CC[C@]12C
- O2 (MNXM735438; chebi:15379), O2, charge 0, SMILES O=O
- NADPH (MNXM738702; chebi:57783), C21H26N7O17P3, charge -4, SMILES NC(=O)C1=CN([C@@H]2O[C@H](COP(=O)([O-])OP(=O)([O-])OC[C@H]3O[C@@H](N4C=NC5=C4N=CN=C5N)[C@H](OP(=O)([O-])[O-])[C@@H]3O)[C@@H](O)[C@H]2O)C=CC1
- NADP(+) (MNXM5; chebi:58349), C21H25N7O17P3, charge -3, SMILES NC(=O)C1=CC=C[N+]([C@@H]2O[C@H](COP(=O)([O-])OP(=O)([O-])OC[C@H]3O[C@@H](N4C=NC5=C4N=CN=C5N)[C@H](OP(=O)([O-])[O-])[C@@H]3O)[C@@H](O)[C@H]2O)=C1
- 5,6beta-epoxy-5beta-cholestane (MNXM6121; chebi:28033), C27H46O, charge 0, SMILES CC(C)CCC[C@@H](C)[C@H]1CC[C@H]2[C@@H]3C[C@H]4O[C@]45CCCC[C@]5(C)[C@H]3CC[C@]12C
- H2O (WATER; mnx:WATER), H2O, charge 0, SMILES [H]O[H]
EC numbers: 1.14.13.-

The same reaction in each source database:
- KEGG R04789: 5-Cholestene + Oxygen + NADPH + H+ <=> 5,6beta-Epoxy-5beta-cholestane + NADP+ + H2O
- ModelSEED rxn03277 (R04789): NADPH + O2 + H+ + 5-Cholestene = H2O + NADP + 5,6beta-Epoxy-5beta-cholestane
